Reactions and enzymes of one metabolic pathway
- coenzyme-B sulfoethylthiotransferase (EC 2.8.4.1): methyl-CoM + CoB = CoM-S-S-CoB + methane
   note: natural substrates
   ids: KEGG R04541; MetaCyc METHYL-COM-HTP-RXN; BRENDA BR36948
Gene names in square brackets are Swiss-Prot proteins with that EC number.

Pathway: methyl-coenzyme M reduction to methane (MetaCyc pathway; reactions matched in BKMS-react)